# IP6K3
Organism: Homo sapiens
Identifier: Q96PC2
Protein name: Inositol hexakisphosphate kinase 3

Regulation collected from pathway and interaction resources:
1. AR (Androgen receptor) regulates transcription of IP6K3 [HTRIdb; PMID 20610535]
2. NR3C1 (Glucocorticoid receptor) induces transcription of IP6K3 [ExTRI, NTNU.Curated; PMID 23161582]

Intercellular roles and location: intracellular